MNXR150800: aflatoxin B synthase

Reaction: CO2 (MNXM13) + 2 an oxidized flavin (MNXM729100) + methanol (MNXM729799) + aflatoxin B2 (MNXM735522) + H2O (WATER) = 2 a reduced flavin (MNXM728238) + 2 O2 (MNXM735438) + 8-O-methyldihydrosterigmatocystin (MNXM740842)
Not balanced or not checked.
Compounds:
- CO2 (MNXM13; chebi:16526), CO2, charge 0, SMILES O=C=O
- an oxidized flavin (MNXM729100; chebi:60531), C12H8N4O2*, charge -1, SMILES [*]N1C2=CC(C)=C(C)C=C2N=C2C(=O)[N-]C(=O)N=C21
- methanol (MNXM729799; chebi:17790), CH4O, charge 0, SMILES [H]OC([H])([H])[H]
- aflatoxin B2 (MNXM735522; chebi:48209), C17H14O6, charge 0, SMILES COC1=C2C3=C(C(=O)CC3)C(=O)OC2=C2C(=C1)O[C@H]1OCC[C@@H]21
- H2O (WATER; mnx:WATER), H2O, charge 0, SMILES [H]O[H]
- a reduced flavin (MNXM728238; chebi:62787), C12H11N4O2*, charge 0, SMILES [*]N1C2=CC(C)=C(C)C=C2NC2=C1NC(=O)NC2=O
- O2 (MNXM735438; chebi:15379), O2, charge 0, SMILES O=O
- 8-O-methyldihydrosterigmatocystin (MNXM740842; chebi:72678), C19H16O6, charge 0, SMILES COC1=C2C(=O)C3=C(OC)C=C4O[C@H]5OCC[C@H]5C4=C3OC2=CC=C1
EC numbers: 1.14.14.117 (aflatoxin B synthase)

The same reaction in each source database:
- MetaCyc RXN-9502: 8-O-methyldihydrosterigmatocystin + 2 a reduced [NADPH-hemoprotein reductase] + 2 dioxygen => aflatoxin B2 + 2 an oxidized [NADPH-hemoprotein reductase] + H2O + CO2 + methanol
